CzrA regulon
Clostridiales bacterium 1_7_47_FAA, RegPrecise 3

Biological process: Zinc resistance; Nickel resistance; Copper resistance; Cobalt resistance; Cadmium resistance
Effector: Zinc ion, (Zn2+); Silver ion, (Ag+); Nickel ion, (Ni2+); Copper ion, (Cu2+); Cobalt ion, (Co2+); Cadmium, ion (Cd2+)
Regulator family: ArsR
Regulator locus tag: Cbac1_010100022152
Regulog: CzrA - Clostridia-3
Regulator type: Transcription factor
Regulation mode: repressor
Size: 3 genes in 1 operons
Method: comparative genomics reconstruction; positions are relative to the first gene's start codon

Regulated operons:
Operon czrA-PF00403-cadA
  Site: CATATGAACAATCATTCATATG at -54 (score 6.2)
  czrA (Cbac1_010100022152): Cadmium-dependent transcriptuin regulator, ArsR family
  PF00403 (Cbac1_010100022157): Heavy-metal-associated domain
  cadA (Cbac1_010100022162): Lead, cadmium, zinc and mercury transporting ATPase (EC 3.6.3.3) (EC 3.6.3.5); Copper-translocating P-type ATPase (EC 3.6.3.4)
